MNXR204893: reaction in the MetaNetX namespace

Reaction: alpha-D-galactose (MNXM1364486) + N-acylsphingosine (MNXM1563937) = D-galactosyl-N-acylsphingosine (MNXM1560611) + H2O (WATER)
Not balanced or not checked.
Compounds:
- alpha-D-galactose (MNXM1364486; chebi:28061), C6H12O6, charge 0, SMILES OC[C@H]1O[C@H](O)[C@H](O)[C@@H](O)[C@H]1O
- N-acylsphingosine (MNXM1563937; vmhM:crm_hs), C19H36NO3*, charge 0, SMILES [*]C(=O)N[C@@H](CO)[C@H](O)/C=C/CCCCCCCCCCCCC
- D-galactosyl-N-acylsphingosine (MNXM1560611; vmhM:galside_hs), C40H77NO8, charge 0, SMILES CCCCCCCCCCCCC/C=C/C(O)C(CO[C@@H]1O[C@H](CO)[C@H](O)[C@H](O)[C@H]1O)N=C(O)CCCCCCCCCCCCCCC
- H2O (WATER; mnx:WATER), H2O, charge 0, SMILES [H]O[H]

The same reaction in each source database:
- VMH GALC: Water + D-galactosyl-N-acylsphingosine => N-acylsphingosine + D-Galactose
